NAD biosynthesis I from aspartate
Escherichia coli pathway, WikiPathways WP2484
Classified as: nicotinamide adenine dinucleotide biosynthetic pathway

As a general rule, most prokaryotes utilize the aspartate de novo pathway, in which the nicotinate moiety of NAD is synthesized from aspartate [Begley01], while in eukaryotes, the de novo pathway starts with tryptophan [Panozzo02] (NAD biosynthesis II (from tryptophan)).

The first attempt to elucidate a prokaryotic pathway to NAD was reported by Ortega and Brown in 1960 [Ortega60]. They implicated (incorrectly) glycerol and a dicarboxylic acid as precursors in the synthesis of the pyridine ring of NAD in E. coli. Subsequent work by Chandler et al. [Chandler70] established that L-aspartate is the dicarboxylic acid precursor. Suzuki et al., in 1973, established that the three carbon precursor is dihydroxyacetone phosphate (DHAP) and not glycerol [Suzuki73]. In addition, Andreoli et al. demonstrated that quinolinate was a key intermediate in this pathway [Andreoli63]. Eventually it became clear that quinolinate is indeed a precursor, not only in this pathway, but in all known NAD biosynthetic pathways.

How the pathway is wired (the order is not curated; it follows the arrows of the diagram):
1. L-Aspartic acid + Oxygen is converted to Iminoaspartic acid + (Hydrogen peroxide, Hydrogen Ion) (catalysed by nadB)
2. Iminoaspartic acid + Dihydroxyacetone phosphate is converted to Quinolinic acid + (Water, Phosphate) (catalysed by nadA)
3. Quinolinic acid + (Phosphoribosyl pyrophosphate, Hydrogen Ion) is converted to Nicotinic acid mononucleotide + (Carbon dioxide, Pyrophosphate) (catalysed by nadC)
4. Nicotinic acid mononucleotide + (Adenosine triphosphate, Hydrogen Ion) is converted to Nicotinic acid adenine dinucleotide + Pyrophosphate (catalysed by nadD)
5. Nicotinic acid adenine dinucleotide + (L-Glutamine, Water, Adenosine triphosphate) is converted to NAD + (Adenosine monophosphate, L-Glutamic acid, Hydrogen Ion, Pyrophosphate) (catalysed by nadE: glutamine- dependent)
6. Nicotinic acid adenine dinucleotide + (Ammonia, Adenosine triphosphate) is converted to NAD + (Adenosine monophosphate, Pyrophosphate) (catalysed by nadE: NH3-dependent)
7. NAD inhibits nadB

Members (5): nadD, nadA, nadE, nadB, nadC

Compounds: NAD (HMDB0000902), Adenosine monophosphate (HMDB0000045), Iminoaspartic acid (HMDB0001131), Ammonia (HMDB0000051), Adenosine triphosphate (HMDB0000538), Water (HMDB0002111), Carbon dioxide (HMDB0001967), Hydrogen peroxide (HMDB0003125), Pyrophosphate (HMDB0000250), Dihydroxyacetone phosphate (HMDB0001473), L-Glutamic acid (HMDB0000148), Phosphoribosyl pyrophosphate (HMDB0000280), L-Aspartic acid (HMDB0000191), Quinolinic acid (HMDB0000232), L-Glutamine (HMDB0000641), Oxygen (HMDB0001377), Phosphate (HMDB0001429), Nicotinic acid adenine dinucleotide (HMDB0001179), Nicotinic acid mononucleotide (HMDB0001132), Hydrogen Ion (HMDB0059597)